Arachidonic Acid
Danio rerio, Comparative Toxicogenomics Database, MeSH D016718

Effects on cell and tissue processes:
- [Arsenic affects fatty acid metabolic process] which results in increased abundance of Arachidonic Acid, in Intestines (PMID 39603049)
- [Polystyrenes results in increased abundance of Microplastics analog] inhibits the reaction [[Arsenic affects fatty acid metabolic process] which results in increased abundance of Arachidonic Acid], in Intestines (PMID 39603049)
- [[chromic chloride results in increased abundance of Chromium] which affects lipid metabolic process] which results in decreased abundance of Arachidonic Acid, in Embryo, Nonmammalian (PMID 36727205)
- [[Potassium Dichromate results in increased abundance of Chromium] which affects lipid metabolic process] which results in decreased abundance of Arachidonic Acid, in Embryo, Nonmammalian (PMID 36727205)
